Reaction: 5-hydroxy-2-oxopentanoate = 2-keto-4-pentenoate + H2O
Mass and charge balanced.
Compounds:
- 5-hydroxy-2-oxopentanoate (MNXM10310; metacycM:CPD-9727), C5H7O4, charge -1, SMILES O=C([O-])C(=O)CCCO
- 2-keto-4-pentenoate (MNXM1364413; seedM:cpd27712), C5H5O3, charge -1, SMILES C=CCC(=O)C(=O)[O-]
- H2O (WATER; mnx:WATER), H2O, charge 0, SMILES [H]O[H]

The same reaction in each source database:
- ModelSEED: 5-hydroxy-2-oxopentanoate = H2O + 2-keto-4-pentenoate

Names: RXN-9168.c

Source identifiers: ModelSEED rxn25412
MetaNetX MNXR197536
